Organism: Staphylococcus aureus (strain MSSA476)

Sub-pathway: heme O from protoheme
Step 1 of 1: Protoheme IX farnesyltransferase, gene ctaB (SAS1051), UniProt Q6GA98, EC 2.5.1.141
  heme b + (2E,6E)-farnesyl diphosphate + H2O = Fe(II)-heme o + diphosphate [RHEA:28070]
  Location: Cell membrane; Multi-pass membrane protein
  Evidence for the pathway: by sequence model

Pathway: heme O biosynthesis (porphyrin-containing compound metabolism) in Staphylococcus aureus (strain MSSA476).
